protein hairy meristem
KEGG ortholog K27747
Symbol: HAM

Genes in model organisms
- Arabidopsis thaliana (thale cress): HAM1, HAM2, HAM3, HAM4
- Oryza sativa japonica (Japanese rice): 107275984, 4330230, 4330231, 4331304, 4336617, 4349320
